15-dehydro-13,14-dihydro-prostaglandin F3alpha (cpd48095) in ModelSEED biochemistry

formula C20H31O5, charge -1, mass 351.462; SMILES CC/C=C\CC(=O)CC[C@@H]1[C@@H](C/C=C\CCCC(=O)[O-])[C@@H](O)C[C@H]1O; InChIKey HXZFUJOKKDZZNP-OOBVXFMPSA-M

Synonyms: 113,14-dihydro-5-keto-PGF3alpha; 13,14-dihydro-15-keto-prostaglandin F3alpha; 15-dehydro-13,14-dihydro-PGF3alpha; 15-dehydro-PGF3a

MetaCyc CPD-26017

Formed in:
- NADPH + H+ + 15-dehydro-prostaglandin F3alpha => NADP + 15-dehydro-13,14-dihydro-prostaglandin F3alpha (rxn58975)
- Acceptor + 13,14-dihydro-prostaglandin F3alpha <=> Donor-H2 + 15-dehydro-13,14-dihydro-prostaglandin F3alpha (rxn59932)